MNXR177000: RXN-7792.c

Reaction: Plant-Ceramides-I (MNXM680676) + CoA (MNXM727276) = Fatty-Acyl-CoA (MNXM729262) + sphinganine (MNXM733692)
Not balanced or not checked.
Compounds:
- Plant-Ceramides-I (MNXM680676; seedM:cpd27879), C19H38NO3*, charge 0, SMILES [*]C(=O)N[C@@H](CO)[C@H](O)CCCCCCCCCCCCCCC
- CoA (MNXM727276; chebi:57287), C21H32N7O16P3S, charge -4, SMILES CC(C)(COP(=O)([O-])OP(=O)([O-])OC[C@H]1O[C@@H](N2C=NC3=C2N=CN=C3N)[C@H](O)[C@@H]1OP(=O)([O-])[O-])[C@@H](O)C(=O)NCCC(=O)NCCS
- Fatty-Acyl-CoA (MNXM729262; seedM:cpd27059), C22H31N7O17P3S*, charge -4, SMILES [*]C(=O)SCCNC(=O)CCNC(=O)[C@H](O)C(C)(C)COP(=O)([O-])OP(=O)([O-])OC[C@H]1O[C@@H](N2C=NC3=C(N)N=CN=C32)[C@H](O)[C@@H]1OP(=O)([O-])[O-]
- sphinganine (MNXM733692; chebi:57817), C18H40NO2, charge 1, SMILES CCCCCCCCCCCCCCC[C@@H](O)[C@@H]([NH3+])CO
EC numbers: 2.3.1.-

The same reaction in each source database:
- ModelSEED rxn24441 (RXN-7792.c): Sphinganine + Fatty-Acyl-CoA = CoA + H+ + Plant-Ceramides-I
- ModelSEED rxn24442 (RXN-7792.v): Sphinganine + Fatty-Acyl-CoA = CoA + H+ + Plant-Ceramides-I
